2,2',4,4'-tetrabromodiphenyl ether
Oncorhynchus mykiss, Comparative Toxicogenomics Database, MeSH C511295

2,2',4,4'-tetrabromodiphenyl ether results in increased expression of mRNA:
- DDIT3, FADD, HSPA5 (PMID 30530147)
- CASP8, RGS5 (PMID 16488489)
- GAPDH, UBE2N (PMID 18084045)

2,2',4,4'-tetrabromodiphenyl ether results in increased activity of protein:
- CASP12, CASP3, CASP8, CASP9 (PMID 30530147)

2,2',4,4'-tetrabromodiphenyl ether results in decreased expression of mRNA:
- ALB, VTG1 (PMID 18084045)
- APOB (PMID 16488489)

2,2',4,4'-tetrabromodiphenyl ether results in increased expression of protein:
- FAS (PMID 30530147)

Effects on cell and tissue processes:
- 2,2',4,4'-tetrabromodiphenyl ether results in increased negative regulation of mitochondrial membrane potential, in Gonads, Cell Line (PMID 30530147)
- 2,2',4,4'-tetrabromodiphenyl ether results in increased positive regulation of cytosolic calcium ion concentration, in Gonads, Cell Line (PMID 30530147)
- 2,2',4,4'-tetrabromodiphenyl ether results in increased positive regulation of reactive oxygen species biosynthetic process, in Gonads, Cell Line (PMID 30530147)
- 2,2',4,4'-tetrabromodiphenyl ether results in increased positive regulation of release of cytochrome c from mitochondria, in Gonads, Cell Line (PMID 30530147)
